Text mining of the figure suggests these Homo sapiens genes: EGFR, GRB2, GAB1, PDK1, MTOR, MT-CO2

Caption: Upper panel illustrated ligand-induced conformational change followed by dimerization progressing from Panels A to C (see Jorissen et al. for complete review.). This process triggers downstream signaling through four major cytoplasmic pathways depicted schematically. Nuclear influx of EGFR initiates interaction with transcription factors and proteins participating in DNA double-strand break repair. Endosomal degradation or recycling regulates EGFR signaling. A mitochondrial pathway has recently been described and its functions is under investigation.
Paper: INTEGRATING RADIOTHERAPY WITH EGFR ANTAGONISTS AND OTHER MOLECULAR THERAPEUTICS FOR THE TREATMENT OF HEAD AND NECK CANCER. Juliette Thariat, et al. Int J Radiat Oncol Biol Phys. ;69(4):974-984. PMC2097959, F2
Pathway figure: INTEGRATING RADIOTHERAPY WITH EGFR ANTAGONISTS AND OTHER MOLECULAR THERAPEUTICS FOR THE TREATMENT OF HEAD AND NECK CANCER
